MNXR182432: 1,4-beta-D-xylan synthase

Reaction: UDP (MNXM1102128) + (1, 4-beta-D-xylan)n (MNXM728126) = UDP-alpha-D-xylose (MNXM1363954) + 14-BETA-D-XYLANS (MNXM468386)
Not balanced or not checked.
Compounds:
- UDP (MNXM1102128; chebi:58223), C9H11N2O12P2, charge -3, SMILES O=C1C=CN([C@@H]2O[C@H](COP(=O)([O-])OP(=O)([O-])[O-])[C@@H](O)[C@H]2O)C(=O)N1
- (1, 4-beta-D-xylan)n (MNXM728126; seedM:cpd28650)
- UDP-alpha-D-xylose (MNXM1363954; chebi:57632), C14H20N2O16P2, charge -2, SMILES O=C1C=CN([C@@H]2O[C@H](COP(=O)([O-])OP(=O)([O-])O[C@H]3OC[C@@H](O)[C@H](O)[C@H]3O)[C@@H](O)[C@H]2O)C(=O)N1
- 14-BETA-D-XYLANS (MNXM468386; seedM:cpd28651)

The same reaction in each source database:
- ModelSEED rxn37657 (1,4-beta-D-xylan synthase; 14-BETA-D-XYLAN-SYNTHASE-RXN.c): UDP-xylose + 14-BETA-D-XYLANS = UDP + (1, 4-beta-D-xylan)n
